Ortholog: acetylene hydratase
KEGG ortholog K20625
Symbol: ahy
EC: 4.2.1.112

[Reactions catalysed]
- Acetaldehyde <=> Acetylene + H2O (R05380)

[Pathways]
- Chloroalkane and chloroalkene degradation (map00625)
- Microbial metabolism in diverse environments (map01120)

[Functional classification]
- Enzymes > 4. Lyases > 4.2  Carbon-oxygen lyases > 4.2.1  Hydro-lyases > 4.2.1.112  acetylene hydratase

[Cross-references]
- COG: COG0243
- GO: 0018818

[References]
- Rosner BM and Schink B. Purification and characterization of acetylene hydratase of Pelobacter acetylenicus, a tungsten iron-sulfur protein. J Bacteriol 177:5767-72 (1995) PMID:7592321
